Pathway figure: Relationship Between Short-chain Fatty Acids and Parkinson’s Disease: A Review from Pathology to Clinic
Paper: Relationship Between Short-chain Fatty Acids and Parkinson’s Disease: A Review from Pathology to Clinic. Wen-Xiang Duan, et al. Neurosci Bull. 2024 Apr;40(4):500-516. PMC11003953, F2
Possible Homo sapiens genes, matched automatically to the figure's text: GDNF, BDNF, PYY, TGFB1

Caption: Role of SCFAs in the pathology of Parkinson’s disease. Dietary fiber is fermented by intestinal microbiota to produce SCFAs, which enter intestinal epithelial cells through MCT and SMCT transporters. SCFAs can enhance the integrity of the intestinal mucosal barrier by increasing the expression of tight junction proteins, which help reduce the penetration of pathogens. SCFAs can also inhibit the C/EBP pathway to reduce the spread of α-syn from the gut to the brain. In enteroendocrine cells, SCFAs will promote the secretion of 5-HT, GLP-1, and PYY, which are important neuroprotective factors. In the immune pathway, SCFAs regulate the differentiation and function of immune cells and the secretion of cytokines in the peripheral circulation, indirectly influencing the central immune environment. A small number of SCFAs can also directly cross the blood-brain barrier to play a central regulatory role. The SCFAs entering the brain can enhance the integrity of the blood-brain barrier, regulate the activation of microglia, increase the expression of BDNF and GDNF in glial cells, and modulate the expression and propagation of α-syn. Created with BioRender.com.
